Pyruvic acid
Organism: Mus musculus

Receptors in cell-cell communication lists:
Slc16a1 (Monocarboxylate transporter 1): listed by MEBOCOST; metabolite transporter; PMID 31882442
Slc16a11 (Monocarboxylate transporter 11): listed by MEBOCOST; metabolite transporter